Sorbitol
Rattus norvegicus, Comparative Toxicogenomics Database, MeSH D013012

Sorbitol results in increased activity of protein:
- Casp3, Casp8, Casp9 (PMID 20609311)

Sorbitol results in increased phosphorylation of protein:
- Crk (PMID 16187300)

Sorbitol affects the localization of protein:
- Pten (PMID 16807353)

Interactions in context:
- AQP9 protein results in increased uptake of Sorbitol (PMID 9733774)
- Spironolactone inhibits the reaction [Testosterone inhibits the reaction [Sorbitol results in increased activity of CASP3 protein]] (PMID 20609311)
- Testosterone inhibits the reaction [Sorbitol results in increased activity of CASP3 protein] (PMID 20609311)
- Spironolactone inhibits the reaction [Testosterone inhibits the reaction [Sorbitol results in increased activity of CASP8 protein]] (PMID 20609311)
- Testosterone inhibits the reaction [Sorbitol results in increased activity of CASP8 protein] (PMID 20609311)
- Spironolactone inhibits the reaction [Testosterone inhibits the reaction [Sorbitol results in increased activity of CASP9 protein]] (PMID 20609311)
- Testosterone inhibits the reaction [Sorbitol results in increased activity of CASP9 protein] (PMID 20609311)
- Sorbitol promotes the reaction [Glucose results in increased secretion of INS1 protein] (PMID 10221768)
- Sorbitol inhibits the reaction [Cyclic AMP results in increased activity of OAT protein] (PMID 2827574)

Effects on cell and tissue processes:
- Sorbitol results in increased apoptotic DNA fragmentation, in Embryo, Mammalian, Heart, Myocytes, Cardiac, Cell Line (PMID 20609311)
- Spironolactone inhibits the reaction [Testosterone inhibits the reaction [Sorbitol results in increased apoptotic DNA fragmentation]], in Embryo, Mammalian, Heart, Myocytes, Cardiac, Cell Line (PMID 20609311)
- Testosterone inhibits the reaction [Sorbitol results in increased apoptotic DNA fragmentation], in Embryo, Mammalian, Heart, Myocytes, Cardiac, Cell Line (PMID 20609311)
- Sorbitol results in increased apoptotic process, in Hepatocytes, Cell Line, Tumor (PMID 15258469)
- 5,3'-dihydroxy-3,6,7,4',5'-pentamethoxyflavone inhibits the reaction [[Streptozocin results in increased non-phosphorylated glucose metabolic process] which results in increased abundance of Sorbitol], in Retina (PMID 25986969)
- [Streptozocin results in increased non-phosphorylated glucose metabolic process] which results in increased abundance of Sorbitol, in Retina (PMID 25986969)
- Sorbitol affects regulation of MAPK cascade, in Lung, Microvessels, Endothelial Cells, Cell Line (PMID 11278616)
- [Streptozocin results in increased sorbitol biosynthetic process] which results in increased abundance of Sorbitol, in Sciatic Nerve (PMID 15298348)
- [Uric Acid results in increased sorbitol biosynthetic process] which results in increased abundance of Sorbitol, in Liver (PMID 30651350)
